(4Z,15Z)-bilirubin IXalpha C8,C12-beta-D-bisglucuronoside(in) + ATP + H2O = (4Z,15Z)-bilirubin IXalpha C8,C12-beta-D-bisglucuronoside(out) + ADP + phosphate + H(+)
Rhea reaction RHEA:66192

Left side:
- (4Z,15Z)-bilirubin IXalpha C8,C12-beta-D-bisglucuronoside [(4Z,15Z)-bilirubin IXα C8,C12-β-D-bisglucuronoside(2−)] (inside): CHEBI:229706; formula C45H50N4O18, charge -2; SMILES C=CC1=C(C)/C(=C/c2[nH]c(Cc3[nH]c(/C=C4\NC(=O)C(C)=C4C=C)c(C)c3CCC(=O)O[C@@H]3O[C@H](C(=O)[O-])[C@@H](O)[C@H](O)[C@H]3O)c(CCC(=O)O[C@@H]3O[C@H](C(=O)[O-])[C@@H](O)[C@H](O)[C@H]3O)c2C)NC1=O
- ATP [ATP(4−)]: CHEBI:30616; formula C10H12N5O13P3, charge -4; SMILES Nc1ncnc2c1ncn2[C@@H]1O[C@H](COP(=O)([O-])OP(=O)([O-])OP(=O)([O-])[O-])[C@@H](O)[C@H]1O
- H2O [water]: CHEBI:15377; formula H2O, charge 0; SMILES O
Right side:
- (4Z,15Z)-bilirubin IXalpha C8,C12-beta-D-bisglucuronoside [(4Z,15Z)-bilirubin IXα C8,C12-β-D-bisglucuronoside(2−)] (outside): CHEBI:229706; formula C45H50N4O18, charge -2; SMILES C=CC1=C(C)/C(=C/c2[nH]c(Cc3[nH]c(/C=C4\NC(=O)C(C)=C4C=C)c(C)c3CCC(=O)O[C@@H]3O[C@H](C(=O)[O-])[C@@H](O)[C@H](O)[C@H]3O)c(CCC(=O)O[C@@H]3O[C@H](C(=O)[O-])[C@@H](O)[C@H](O)[C@H]3O)c2C)NC1=O
- ADP [ADP(3−)]: CHEBI:456216; formula C10H12N5O10P2, charge -3; SMILES Nc1ncnc2c1ncn2[C@@H]1O[C@H](COP(=O)([O-])OP(=O)([O-])[O-])[C@@H](O)[C@H]1O
- phosphate [hydrogenphosphate]: CHEBI:43474; formula HO4P, charge -2; SMILES O=P([O-])([O-])O
- H(+) [hydron]: CHEBI:15378; formula H, charge 1; SMILES [H+]
Reaction SMILES (left to right): C=CC1=C(C)/C(=C/C2=C(C)C(CCC(=O)O[C@@H]3O[C@H](C(=O)[O-])[C@@H](O)[C@H](O)[C@H]3O)=C(CC3=C(CCC(=O)O[C@@H]4O[C@H](C(=O)[O-])[C@@H](O)[C@H](O)[C@H]4O)C(C)=C(/C=C4\NC(=O)C(C)=C4C=C)N3)N2)NC1=O.NC1=NC=NC2=C1N=CN2[C@@H]1O[C@H](COP(=O)([O-])OP(=O)([O-])OP(=O)([O-])[O-])[C@@H](O)[C@H]1O.[H]O[H]>>C=CC1=C(C)/C(=C/C2=C(C)C(CCC(=O)O[C@@H]3O[C@H](C(=O)[O-])[C@@H](O)[C@H](O)[C@H]3O)=C(CC3=C(CCC(=O)O[C@@H]4O[C@H](C(=O)[O-])[C@@H](O)[C@H](O)[C@H]4O)C(C)=C(/C=C4\NC(=O)C(C)=C4C=C)N3)N2)NC1=O.NC1=NC=NC2=C1N=CN2[C@@H]1O[C@H](COP(=O)([O-])OP(=O)([O-])[O-])[C@@H](O)[C@H]1O.O=P([O-])([O-])O.[H+]
Status: approved, transport across a membrane, chemically balanced.

Enzymes curated in Swiss-Prot (13 proteins, 7 organisms):
- Homo sapiens (Human): ABCC3, ATP-binding cassette sub-family C member 3 (O15438; physiological direction left-to-right; experimental; PMID:15083066); ABCC1, ATP-binding cassette sub-family C member 1 (P33527; physiological direction left-to-right; experimental; PMID:9355767); ABCC2, ATP-binding cassette sub-family C member 2 (Q92887; physiological direction left-to-right; experimental; PMID:10421658, PMID:9355767)
- Rattus norvegicus (Rat): Abcc3, ATP-binding cassette sub-family C member 3 (O88563; physiological direction left-to-right; by similarity); Abcc2, ATP-binding cassette sub-family C member 2 (Q63120; physiological direction left-to-right; experimental; PMID:9355767, PMID:10421658); Abcc1, ATP-binding cassette sub-family C member 1 (Q8CG09; physiological direction left-to-right; by similarity)
- Bos taurus (Bovine): ABCC1, ATP-binding cassette sub-family C member 1 (Q8HXQ5; physiological direction left-to-right; by similarity)
- Canis lupus familiaris (Dog) (Canis familiaris): ABCC1, ATP-binding cassette sub-family C member 1 (Q6UR05; physiological direction left-to-right; by similarity)
- Macaca fascicularis (Crab-eating macaque) (Cynomolgus monkey): ABCC1, ATP-binding cassette sub-family C member 1 (Q864R9; physiological direction left-to-right; by similarity)
- Mus musculus (Mouse): Abcc3, ATP-binding cassette sub-family C member 3 (B2RX12; physiological direction left-to-right; by similarity); Abcc1, ATP-binding cassette sub-family C member 1 (O35379; physiological direction left-to-right; by similarity); Abcc2, ATP-binding cassette sub-family C member 2 (Q8VI47; by similarity)
- Oryctolagus cuniculus (Rabbit): ABCC2, ATP-binding cassette sub-family C member 2 (Q28689; by similarity)

Literature: PMID:15083066, PMID:9355767, PMID:10421658
